A KEGG ortholog group

## Functional classification
* KEGG Orthology (KO) > Brite Hierarchies > Protein families: genetic information processing > Ubiquitin system
* Ubiquitin system > Ubiquitin ligases (E3) > Multi subunit type E3 > Multi subunit type E3 associated proteins

This ortholog is protein SAMBA.
KEGG ortholog K27505
Symbol: SAMBA

## Genes in model organisms
* Arabidopsis thaliana (thale cress): SAMBA
* Oryza sativa japonica (Japanese rice): 9269879

## Cross-references
* GO: 0010997

## References
* Eloy NB et al. SAMBA, a plant-specific anaphase-promoting complex/cyclosome regulator is involved in early development and A-type cyclin stabilization. Proc Natl Acad Sci U S A 109:13853-8 (2012) doi:10.1073/pnas.1211418109
